A logical model

Compartments: cytosol

Species
- Fgf8: symbol S_1; initial 0; levels 0-1. Fibroblast growth factor 8 (mouse) UniProt Accession ID: P37237 Fibroblast growth factor 8 (human) UniProt Accession ID: P55075
- Emx2: symbol S_2; initial 0; levels 0-1. Empty spiracles homeobox 2 [Homo sapiens (human)]
- Coup_fti: symbol S_3; initial 0; levels 0-1. Nuclear receptor subfamily 2, group F, member 1 [Homo sapiens (human)] UniProt ID :P10589
- Sp8: symbol S_4; initial 0; levels 0-1. Sp8 transcription factor [Homo sapiens (human)]
- Pax6: symbol S_5; initial 0; levels 0-1. Paired box 6 [Homo sapiens(human)]

Logical rules
- Fgf8: level 1 if S_1 = 1 and S_4 = 1 and not (S_2 = 1); otherwise 0
   inputs: Sp8 (activates), Emx2 (inhibits), Fgf8 (activates)
- Emx2: level 1 if S_3 = 1 and not (S_4 = 1 or S_1 = 1 or S_5 = 1); otherwise 0
   inputs: Sp8 (inhibits), Fgf8 (inhibits), Pax6 (inhibits), Coup_fti (activates)
   Coup fti activates Emx2 while Fgf8, Pax6 and Sp8 all inactivate Emx2 [1].
- Coup_fti: level 1 if not (S_1 = 1 or S_4 = 1) or not (S_4 = 1 or S_1 = 1); otherwise 0
   inputs: Sp8 (inhibits), Fgf8 (inhibits)
   Both Fgf8 and Sp8 are inhibitors of Coup fti [1].
- Sp8: level 1 if S_1 = 1 and not (S_2 = 1); otherwise 0
   inputs: Emx2 (inhibits), Fgf8 (activates)
   Fgf8 activates Sp8, while Emx2 inhibits Sp8 and is dominant over Fgf8 [1].
- Pax6: level 1 if S_4 = 1 and not (S_2 = 1 or S_3 = 1); otherwise 0
   inputs: Sp8 (activates), Emx2 (inhibits), Coup_fti (inhibits)
   Sp8 activates Pax6. Coup ftI and emx2 inhibit Pax6 and are dominant over sp8 [1].

This is Cortical Area Development (SBML model, repository KevinJChen/cellcollective).

Publication: PMID 20862356

The cerebral cortex is divided into many functionally distinct areas. The emergence of these areas during neural development is dependent on the expression patterns of several genes. Along the anterior-posterior axis, gradients of Fgf8, Emx2, Pax6, Coup-tfi, and Sp8 play a particularly strong role in specifying areal identity. However, our understanding of the regulatory interactions between these genes that lead to their confinement to particular spatial patterns is currently qualitative and incomplete. We therefore used a computational model of the interactions between these five genes to determine which interactions, and combinations of interactions, occur in networks that reproduce the anterior-posterior expression patterns observed experimentally. The model treats expression levels as Boolean, reflecting the qualitative nature of the expression data currently available. We simulated gene expression patterns created by all possible networks containing the five genes of interest. We found that only of these networks were able to reproduce the experimentally observed expression patterns. These networks all lacked certain interactions and combinations of interactions including auto-regulation and inductive loops. Many higher order combinations of interactions also never appeared in networks that satisfied our criteria for good performance. While there was remarkable diversity in the structure of the networks that perform well, an analysis of the probability of each interaction gave an indication of which interactions are most likely to be present in the gene network regulating cortical area development. We found that in general, repressive interactions are much more likely than inductive ones, but that mutually repressive loops are not critical for correct network functioning. Overall, our model illuminates the design principles of the gene network regulating cortical area development, and makes novel predictions that can be tested experimentally.